Published model iMA945: Phenylalanine metabolism
Organism: an organism that the file does not name
2 reactions.
The model file names no subsystems; reactions are grouped by the subsystem or pathway that their identifiers have in BiGG, VMH, KEGG or MetaCyc, so a group may be only a fragment of its pathway.

1. phenylpyruvate carboxy-lyase (phenylacetaldehyde-forming) (R01377)
   phpyr → co2 + pacald  (cytoplasm)

2. Phenylacetaldehyde:NAD+ oxidoreductase (R02536)
   h2o + nad + pacald → h + nadh + pac  (cytoplasm)